Pathway figure: Protein Complex Discovery by Interaction Filtering from Protein Interaction Networks Using Mutual Rank Coexpression and Sequence Similarity.
Paper: Protein Complex Discovery by Interaction Filtering from Protein Interaction Networks Using Mutual Rank Coexpression and Sequence Similarity. Ali Kazemi-Pour, et al. Biomed Res Int. 2015;2015:165186. PMC4322317, Figure 6
Candidate Homo sapiens genes, from OCR of the figure and alias matching: ZNF558, IP6K1, DIS3, EXOSC2, EXOSC4, EXOSC7, EXOSC3, NUP160, EXOSC5, EXOSC1, EXOSC9, LRRC8D, SMPD4

Caption: Images (a), (b), (c), and (d), respectively, indicate cluster 92, cluster 92 after filtering (using the node removal method), cluster 92 after the edge filtering method based on MR, and cluster 92 after the edge filtering method based on sequence similarity. Proteins of corum_788 complex belong to the REACT_20619.1 metabolic pathway, and they are involved in the metabolism of mRNA. Pictures were drawn by Sytoscape software [].
